Pathway figure: Sketch illustrates the response of Camellia sinensis L
Paper: Lignin Metabolism Is Crucial in the Plant Responses to Tambocerus elongatus (Shen) in Camellia sinensis L. Wenli Wang, et al. Plants (Basel). 2025 Jan;14(2). PMC11768230, F5

Caption: The sketch illustrates the response of Camellia sinensis L. to Tambocerus elongatus infestation through secondary metabolism and defense hormone pathways. When infested by Tambocerus elongatus, tea plants activate jasmonic acid, a hormone significantly associated with pest resistance. This activation triggers the induction of flavonoids and lignans, particularly lignin, in the secondary metabolic pathway, thereby enhancing the plant’s resilience against the pest. In this model, solid lines denote pathways that play a pivotal role, and arrows indicate up-regulation
